EC 3.4.21.50: lysyl endopeptidase (BRENDA) (part 1 of 2)
Reaction: Preferential cleavage: Lys-/-, including -Lys-/-Pro-
Class: Hydrolases > Acting on peptide bonds (peptidases) > Serine endopeptidases
Synonyms: API, Achromobacter proteinase I, Achrombacter protease I, proteinase, Achromobacter lyticus alkaline I, proteinase, Pseudomonas lyticus alkaline , I, Pseudomonas aeruginosa lysine -specific protease, proteinase, lysine specific, endo-Lys-C protease, endopeptidase Lys-C, endoproteinase Lys-C, lysine-specific protease, lysine specific proteinase, protease I, achromopeptidase, lysyl bond specific proteinase, Lysyl endopeptidase, KGP, Achromobacter protease I, LEP, protease IV, Ps-1, lysine endoproteinase, caseinase, endoproteinase, Lys-C, Lys-C endoproteinase, lysine specific protease, lysine specific gingipain, Lys-specific serine endopeptidase, Achromobacter lysyl endopeptidase, Lysobacter lysyl endoproteinase, endoproteinase lysine-C

Masaki, T.; Suzuki, H.; Soejima, M. Purification and some properties of Achromobacter protease Ia from Achromobacter lyticus M497-1 (1986), Agric. Biol. Chem., 50, 3087-3091.
Organisms: Achromobacter lyticus, Achromobacter lyticus M497-1
Protein: M497-1; protease I and protease Ia [Achromobacter lyticus]; M497-1 [Achromobacter lyticus M497-1]
Substrates and products: B-chain of insulin + H2O -> ? (protease I1 cleaves Lys29-Ala30 bond) [Achromobacter lyticus, Achromobacter lyticus M497-1]; Lys-p-nitroanilide + H2O -> Lys + p-nitroaniline [Achromobacter lyticus, Achromobacter lyticus M497-1]; no hydrolysis of: N-benzoyl-L-Arg p-nitroanilide and Arg-p-nitroanilide [Achromobacter lyticus, Achromobacter lyticus M497-1]; N-benzoyl-L-Lys-p-nitroanilide + H2O -> N-benzoyl-L-Lys + p-nitroaniline [Achromobacter lyticus]; N-benzoyl-L-Orn methyl ester + H2O -> N-benzoyl-L-Orn + methanol [Achromobacter lyticus]; N-tosyl-L-Arg methyl ester + H2O -> N-tosyl-L-Arg + methanol [Achromobacter lyticus, Achromobacter lyticus M497-1]; N-tosyl-L-Lys methyl ester + H2O -> N-tosyl-L-Lys + methanol [Achromobacter lyticus, Achromobacter lyticus M497-1]
Inhibitors (-): Zn2+ [Achromobacter lyticus]
KM: 0.07 mM for N-benzoyl-L-Lys p-nitroanilide (protease I) [Achromobacter lyticus]; 0.08 mM for Lys-p-nitroanilide (protease I) [Achromobacter lyticus]; 0.083 mM for N-tosyl-L-Lys methyl ester (protease Ia) [Achromobacter lyticus]; 0.09 mM for N-benzoyl-L-Lys p-nitroanilide (protease Ia) [Achromobacter lyticus]; 0.1 mM for N-tosyl-L-Lys methyl ester (protease I) [Achromobacter lyticus]; 0.11 mM for Lys-p-nitroanilide (protease Ia) [Achromobacter lyticus]; 0.63 mM for N-benzoyl-L-Orn methyl ester (protease Ia) [Achromobacter lyticus]; 1 mM for N-benzoyl-L-Orn methyl ester (protease I) [Achromobacter lyticus]; 2.5 mM for N-tosyl-L-Arg methyl ester (protease Ia) [Achromobacter lyticus]; 35.7 mM for N-tosyl-L-Arg methyl ester (protease I) [Achromobacter lyticus]
Source tissue: culture filtrate [Achromobacter lyticus]
Molecular weight: 27000 Da (gel filtration) [Achromobacter lyticus]; 30000 Da (gel filtration) [Achromobacter lyticus]
pH optimum: 7.8-8.2 (esterolytic activity) [Achromobacter lyticus]; 8.8 (amidolytic activity) [Achromobacter lyticus]
pH stability: 5-11 (4°C, 24 h, stable) [Achromobacter lyticus]
Thermal stability: 40 °C (20 min, stable up to) [Achromobacter lyticus]; 60 °C (20 min, complete loss of activity) [Achromobacter lyticus]
Stability: 7 M urea, pH 8.0, 30°C, 20 min, 30% loss of activity [Achromobacter lyticus]
Storage: 4°C, pH 5.0-11.0, 24 h, stable [Achromobacter lyticus]
Purification: protease Ia [Achromobacter lyticus]

Morihara, K.; Muneyuki, R.; Oka, T. Use of immobilized Achromobacter protease I for semisynthesis of human insulin (1987), Methods Enzymol., 136, 162-170.
Organisms: Achromobacter lyticus
Specific activity: assay methods
Application: synthesis (use of the immobilized enzyme in the enzyme-assisted semisynthesis of human insulin)

Masaki, T.; Soejima, M. Actions of Achromobacter protease I on some zymogens and dimethylcasein (1985), Agric. Biol. Chem., 49, 1867-1868.
Organisms: Achromobacter lyticus
Substrates and products: bovine trypsinogen + H2O -> trypsin + ? (the enzyme activates the zymogens); casein + H2O -> ?; chymotrypsinogen + H2O -> chymotrypsin + ?; plasminogen + H2O -> plasmin + ?; Trypsinogen + H2O -> ?
KM: 0.0019 mM for Trypsinogen
kcat: 0.103 s-1 for Trypsinogen

Masaki, T.; Fujihashi, T.; Nakamura, K.; Soejima, M. Studies on a new proteolytic enzyme from Achromobacter lyticus M497-1. II. specificity and inhibition studies of Achromobacter protease I (1981), Biochim. Biophys. Acta, 660, 51-55.
Organisms: Achromobacter lyticus, Achromobacter lyticus M497-1
Protein: M497-1 [Achromobacter lyticus, Achromobacter lyticus M497-1]
Substrates and products: ACTH + H2O -> ? (hydrolysis of the bonds: Lys11-Pro12, Lys16-Lys16, Lys16-Arg17, Lys21-Val22) [Achromobacter lyticus]; B-chain of insulin + H2O -> ? (only cleavage of the bond Lys29-Ala30) [Achromobacter lyticus, Achromobacter lyticus M497-1]; benzoyl-Arg ethyl ester + H2O -> benzoyl-Arg + ethanol [Achromobacter lyticus]; benzoyl-Lys methyl ester + H2O -> benzoyl-Lys + methanol [Achromobacter lyticus]; lysine vasopressin + H2O -> ? (only the Lys8-Gly9 bond is hydrolyzed) [Achromobacter lyticus, Achromobacter lyticus M497-1]; the enzyme cleaves only the Lys-X bond [Achromobacter lyticus, Achromobacter lyticus M497-1]; N-benzoyl-L-Orn methyl ester + H2O -> N-benzoyl-L-Orn + methanol [Achromobacter lyticus]; N-tosyl-L-Arg methyl ester + H2O -> N-tosyl-L-Arg + methanol [Achromobacter lyticus, Achromobacter lyticus M497-1]; N-tosyl-L-Lys methyl ester + H2O -> N-tosyl-L-Lys + methanol [Achromobacter lyticus]; Substance P + H2O -> ? (hydrolysis of the bond Lys3-Pro4) [Achromobacter lyticus, Achromobacter lyticus M497-1]
KM: 0.091 mM for benzoyl-Lys methyl ester [Achromobacter lyticus]; 0.1 mM for N-tosyl-L-Lys methyl ester (protease I) [Achromobacter lyticus]; 1 mM for N-benzoyl-L-Orn methyl ester (protease I) [Achromobacter lyticus]; 20 mM for benzoyl-Arg ethyl ester [Achromobacter lyticus]; 35.7 mM for N-tosyl-L-Arg methyl ester (protease I) [Achromobacter lyticus]
kcat: 5.04 s-1 for N-tosyl-L-Arg methyl ester [Achromobacter lyticus]; 7.41 s-1 for benzoyl-Arg ethyl ester [Achromobacter lyticus]; 10.4 s-1 for N-benzoyl-L-Orn methyl ester [Achromobacter lyticus]; 225 s-1 for benzoyl-Lys methyl ester [Achromobacter lyticus]; 570 s-1 for N-tosyl-L-Lys methyl ester [Achromobacter lyticus]

Masaki, T.; Tanabe, M.; Nakamura, K.; Soejima, M. Studies on a new proteolytic enzyme from A chromobacter lyticus M497-1. I. Purification and some enzymatic properties (1981), Biochim. Biophys. Acta, 660, 44-50.
Organisms: Achromobacter lyticus, Achromobacter lyticus M497-1
Protein: M497-1 [Achromobacter lyticus, Achromobacter lyticus M497-1]
Substrates and products: casein + H2O -> ? [Achromobacter lyticus, Achromobacter lyticus M497-1]; the enzyme cleaves only the Lys-X bond [Achromobacter lyticus, Achromobacter lyticus M497-1]; N-benzoyl-L-Lys-p-nitroanilide + H2O -> N-benzoyl-L-Lys + p-nitroaniline [Achromobacter lyticus, Achromobacter lyticus M497-1]; N-tosyl-L-Lys methyl ester + H2O -> N-tosyl-L-Lys + methanol [Achromobacter lyticus, Achromobacter lyticus M497-1]
Inhibitors (-): Ba2+ (competitive) [Achromobacter lyticus]; Cs+ (competitive) [Achromobacter lyticus]; diisopropylfluorophosphate [Achromobacter lyticus]; K+ (competitive) [Achromobacter lyticus]; Li+ (competitive) [Achromobacter lyticus]; Na+ (competitive) [Achromobacter lyticus]; Nalpha-p-tosyl-L-Lys-chloromethylketone [Achromobacter lyticus]; NH4+ (competitive) [Achromobacter lyticus]; phenylmethanesulfonyl fluoride [Achromobacter lyticus]; Rb+ (competitive) [Achromobacter lyticus]; Zn2+ [Achromobacter lyticus]
Localisation: extracellular [Achromobacter lyticus]
Source tissue: culture filtrate [Achromobacter lyticus]
Subunits: monomer (1 * 30000, SDS-PAGE) [Achromobacter lyticus]
Molecular weight: 30000 Da (1 * 30000, SDS-PAGE) [Achromobacter lyticus]
pH optimum: 7.5-8.2 (esterolytic activity) [Achromobacter lyticus]; 7.8-8.2 (esterolytic activity) [Achromobacter lyticus]; 9-9.5 (amidolytic activity) [Achromobacter lyticus]
Temperature optimum: 50 °C (amidolytic activity, esterolytic activity and caseinolytic activity) [Achromobacter lyticus]
pH stability: 4-11 (4°C, 24 h, stable) [Achromobacter lyticus]
Thermal stability: 45 °C (pH 9.0, 30 min, stable up to) [Achromobacter lyticus]; 60 °C (30 min, complete loss of activity) [Achromobacter lyticus]

Masaki, T.; Nakamura, T.; Isono, M.; Soejima, M. A new proteolytic enzyme from Achromobacter lyticus M497-1 (1978), Agric. Biol. Chem., 42, 1443-1445.
Organisms: Achromobacter lyticus, Achromobacter lyticus M497-1
Protein: M497-1 [Achromobacter lyticus, Achromobacter lyticus M497-1]
Substrates and products: benzoyl-Arg ethyl ester + H2O -> benzoyl-Arg + ethanol [Achromobacter lyticus]; benzoyl-Lys-NH2 + H2O -> benzoyl-Lys + NH3 [Achromobacter lyticus]; Lys-p-nitroanilide + H2O -> Lys + p-nitroaniline [Achromobacter lyticus, Achromobacter lyticus M497-1]; the enzyme cleaves only the Lys-X bond [Achromobacter lyticus, Achromobacter lyticus M497-1]; N-benzoyl-L-Lys-p-nitroanilide + H2O -> N-benzoyl-L-Lys + p-nitroaniline [Achromobacter lyticus, Achromobacter lyticus M497-1]; N-tosyl-L-Arg methyl ester + H2O -> N-tosyl-L-Arg + methanol [Achromobacter lyticus, Achromobacter lyticus M497-1]; N-tosyl-L-Lys methyl ester + H2O -> N-tosyl-L-Lys + methanol [Achromobacter lyticus, Achromobacter lyticus M497-1]
Inhibitors (-): diisopropylfluorophosphate [Achromobacter lyticus]; Nalpha-p-tosyl-L-Lys-chloromethylketone [Achromobacter lyticus]
KM: 0.07 mM for N-benzoyl-L-Lys p-nitroanilide (protease I) [Achromobacter lyticus]; 0.08 mM for Lys-p-nitroanilide (protease I) [Achromobacter lyticus]; 0.32 mM for benzoyl-Lys-NH2 [Achromobacter lyticus]; 20 mM for benzoyl-Arg ethyl ester [Achromobacter lyticus]; 35.7 mM for N-tosyl-L-Arg methyl ester (protease I) [Achromobacter lyticus]
Molecular weight: 27000 Da [Achromobacter lyticus]

Oda, Y.; Kitagawa, Y.; Yamaguchi, H.; Matsuura, Y.; Katsube, Y.; Masaki, T.; Tanaka, T.; Matsuura, S.; Norioka, S. Crystallization and preliminary X-ray diffraction analysis of two lysinal derivatives of Achromobacter protease I (1996), Acta Crystallogr. Sect. D, 52, 1027-1029.
Organisms: Achromobacter lyticus, Achromobacter lyticus M497-1
Organism: M497-1 []

Leonard, R.B.; Carroll, K.C. Rapid lysis of gram-positive cocci for pulsed-field gel electrophoresis using achromopeptidase (1997), Diagn. Mol. Pathol., 6, 288-291.
Organisms: Achromobacter lyticus
Application: analysis the enzyme is used for rapid lysis of gram-positive cocci for pulsed-field gel electrophoresis

Masaki, T.; Tanaka, T.; Tsunasawa, S.; Sakiyama, F.; Soejima, S. Inhibition of Achromobacter protease I by lysinal derivatives (1992), Biosci. Biotechnol. Biochem., 56, 1604-1607.
Organisms: Achromobacter lyticus
Inhibitors (-): benzoyl-DL-lysinal; benzyloxycarbonyl-Leu-Leu-lysinal (most potent inhibitor in amidolytic assay, non-competitive); benzyloxycarbonyl-Leu-Pro-lysinal; benzyloxycarbonyl-Pro-lysinal; benzyloxycarbonyl-Val-lysinal (most potent competitive inhibitor in esterolytic assay with tosyl-Lys-methyl ester); benzyloxycarbonyl-Val-lysinol (poor competitive inhibitor); acyllysinals, acylaminoacyllysinals and acylpeptidyllysinals function as a transition-state inhibitor

Jekel, P.A.; Weijer, W.J.; Beintema, J.J. Use of endoproteinase Lys-C from Lysobacter enzymogenes in protein sequence analysis (1983), Anal. Biochem., 134, 347-354.
Organisms: Lysobacter enzymogenes
Application: analysis (the enzyme is useful in the determination of primary structure of proteins)

Fujimura, S.; Shibata, Y.; Nakamura, T. Purification and partial characterization of a lysine-specific protease of Porphyromonas gingivalis (1993), FEMS Microbiol. Lett., 113, 133-138.
Organisms: Porphyromonas gingivalis
Substrates and products: N-benzoyl-L-Lys-p-nitroanilide + H2O -> N-benzoyl-L-Lys + p-nitroaniline; N-tosyl-Gly-Pro-Lys-p-nitroanilide + H2O -> N-tosyl-Gly-Pro-Lys + p-nitroaniline; tosyl-Gly-Pro-Lys-p-nitroanilide + H2O -> tosyl-Gly-Pro-Lys + p-nitroaniline; Val-Leu-Lys-p-nitroanilide + H2O -> Val-Leu-Lys + p-nitroaniline
Activators (+): EDTA (activates); EGTA (activates)
Inhibitors (-): antipain (slight); Nalpha-p-tosyl-L-Lys-chloromethylketone
KM: 0.25 mM for tosyl-Gly-Pro-Lys-p-nitroanilide; 0.33 mM for Val-Leu-Lys-p-nitroanilide
Subunits: x * 48000, SDS-PAGE
Molecular weight: 48000 Da (x * 48000, SDS-PAGE)
pH optimum: 7.5
Temperature range: 6-10 °C (pH 6: about 50% of maximal activity, pH 10: about 55% of maximal activity)
pH stability: 5 (pH 7.5, 20 min, about 60% loss of activity); 6.5-8.5 (pH 7.5, 20 min, stable); 10 (40% loss of activity)

Ohara, T.; Makino, K.; Shinagawa, H.; Nakata, A.; Norioka, S.; Sakiyama, F. Cloning, nucleotide sequence, and expression of Achromobacter protease I gene (1989), J. Biol. Chem., 264, 20625-20631.
Organisms: Achromobacter lyticus
Cloning: overproduction and secretion into the periplasm of Escherichia coli

Elliott, B.W.; Cohen, C. Isolation and characterization of a lysine-specific protease from Pseudomonas aeruginosa (1986), J. Biol. Chem., 261, 11259-11265.
Organisms: Pseudomonas aeruginosa
Substrates and products: fibrinogen + H2O -> fibrin + ?; Ile-Asn-Leu-Lys-Ala-leu-Ala-Ala-Leu-Ala-Lys-Lys-Ile-Leu-NH2 -> ? (i.e. mastoparan. Cleavage sites: Ile-Asn-Leu-Lys-/-Ala-Leu-Ala-Ala-Leu-Ala-Lys-/-Lys-/-Ile-Leu-NH2); Ile-Asn-Leu-Lys-Ala-Leu-Ala-Ala-Leu-Ala-Lys-Lys-Ile-Leu-NH2 + H2O -> ? (i.e. mastoparan, cleavage sites: Lys4-Ala5, Lys11-Lys12, Lys12-Ile13); strict specificity: only peptide, ester, and amide bonds containing the carbonyl group of lysine are hydrolyzed; N-tosyl-Gly-Pro-Lys-p-nitroanilide + H2O -> N-tosyl-Gly-Pro-Lys + p-nitroaniline; N-tosyl-L-Lys methyl ester + H2O -> N-tosyl-L-Lys + methanol; pyroglutamyl-Ala-Lys-Ser-Gln-Gly-Gly-Ser-Asn + H2O -> pyroglutamyl-Ala-Lys + Ser-Gln-Gly-Gly-Ser-Asn (i.e. serum thymic factor); serum thymic factor + H2O -> ? (cleavage of the Lys-Ser bond); tosyl-Gly-Pro-Lys-p-nitroanilide + H2O -> tosyl-Gly-Pro-Lys + p-nitroaniline; tosyl-Lys methyl ester + H2O -> tosyl-Lys + methanol; Tyr-Gly-Gly-Phe-Leu-Arg-Arg-Gln-Phe-Lys-Val-Val-Thr + H2O -> Tyr-Gly-Gly-Phe-Leu-Arg-Arg-Gln-Phe-Lys + Val-Val-Thr (i.e. dynorphin B); Tyr-Gly-Gly-Phe-Met-Thr-Ser-Glu-Lys-Ser-Gln-Thr-Pro-Leu-Val-Thr + H2O -> Tyr-Gly-Gly-Phe-Met-Thr-Ser-Glu-Lys + Ser-Gln-Thr-Pro-Leu-Val-Thr (i.e. alpha-endorphin)
Inhibitors (-): benzamidine (0.1 mM, 21% inhibition); diisopropyl fluorophosphate; diisopropylfluorophosphate; Nalpha-p-tosyl-L-Lys-chloromethylketone; Nalpha-p-tosyl-L-lysine chloromethyl ketone (1 mM, complete inhibition); phenylmethanesulfonyl fluoride; PMSF
KM: 0.034 mM for N-tosyl-Gly-Pro-Lys-p-nitroanilide; 0.034 mM for tosyl-Gly-Pro-Lys-p-nitroanilide (pH 9.0); 0.053 mM for N-tosyl-L-Lys methyl ester; 0.053 mM for Tosyl-Lys methyl ester (pH 8.0)
kcat: 59 s-1 for N-tosyl-Gly-Pro-Lys-p-nitroanilide; 59 s-1 for tosyl-Gly-Pro-Lys-p-nitroanilide (pH 9.0); 282 s-1 for N-tosyl-L-Lys methyl ester; 282 s-1 for Tosyl-Lys methyl ester (pH 8.0)
Localisation: extracellular
Subunits: monomer
pH optimum: 8 (tosyl-Lys-methyl ester); 8 (activity with tosyl-Lys methyl ester); 9 (activity with tosyl-Gly-Pro-p-nitroanilide)
pH range: 7-8.5 (pH 7.0: about 50% of maximal activity, pH: 8.5: about 70% of maximal activity, tosyl-Lys-methyl ester); 7-8.5 (pH 7.0: about 50% of maximal activity, pH 8.5. about 70% of maximal activity, activity with tosyl-Lys methyl ester)
Names used: Ps-1

Tsunasawa, S.; Masaki, T.; Hirose, M.; Soejima, M.; Sakiyama, F. The primary structure and structural characteristics of Achromobacter lyticus protease I, a lysine-specific serine protease (1989), J. Biol. Chem., 264, 3832-3839.
Organisms: Achromobacter lyticus
Molecular weight: primary structure
pH optimum: 8.5-10.7

Sakiyama, F.; Masaki, T. Lysyl endopeptidase of Achromobacter lyticus (1994), Methods Enzymol., 244, 126-137.
Organisms: Achromobacter lyticus
Substrates and products: benzoyl-Lys methyl ester + H2O -> benzoyl-Lys + methanol; benzoyl-Lys-NH2 + H2O -> benzoyl-Lys + NH3; benzoyl-Lys-p-nitroanilide + H2O -> benzoyl-Lys + p-nitroaniline; Lys-p-nitroanilide + H2O -> Lys + p-nitroaniline; N-benzoyl-L-Lys-p-nitroanilide + H2O -> N-benzoyl-L-Lys + p-nitroaniline; N-benzoyl-L-Orn methyl ester + H2O -> N-benzoyl-L-Orn + methanol; N-tert-butyloxycarbonyl-Ala-Ala-Lys-4-methylcoumarin 7-amide + H2O -> N-tert-butyloxycarbonyl-Ala-Ala-Lys + 7-amino-4-methylcoumarin; N-tert-butyloxycarbonyl-Ala-Lys-4-methylcoumarin 7-amide + H2O -> N-tert-butyloxycarbonyl-Ala-Lys + 7-amino-4-methylcoumarin; N-tert-butyloxycarbonyl-Lys-4-methylcoumarin 7-amide + H2O -> N-tert-butyloxycarbonyl-Lys + 7-amino-4-methylcoumarin; N-tosyl-L-Arg methyl ester + H2O -> N-tosyl-L-Arg + methanol; N-tosyl-L-Lys methyl ester + H2O -> N-tosyl-L-Lys + methanol; Trypsinogen + H2O -> ?
Inhibitors (-): 6-amino-1-hexanoic acid; acetonitrile; Ba2+; benzoyl-DL-lysinal; Benzoyl-Lys; benzyloxycarbonyl-Leu-Leu-lysinal; benzyloxycarbonyl-Pro-lysinal; benzyloxycarbonyl-Val-lysinal; Cs+; Cyclohexylamine; diisopropylfluorophosphate; ethylamine; hydrazine; Isobutylamine; K+; Li+; Lys; methylamine; n-alkylamine; n-amylamine; n-butylamine; n-Hexylamine; n-Propylamine; Na+; Nalpha-p-tosyl-L-Lys-chloromethylketone; NH4+; phenylmethanesulfonyl fluoride; Rb+; Zn2+
KM: 0.0019 mM for Trypsinogen; 0.07 mM for N-benzoyl-L-Lys p-nitroanilide; 0.08 mM for Lys-p-nitroanilide; 0.091 mM for benzoyl-Lys methyl ester; 0.1 mM for N-tosyl-L-Lys methyl ester; 0.32 mM for benzoyl-Lys-NH2; 1 mM for N-benzoyl-L-Orn methyl ester; 3.09 mM for N-tert-butyloxycarbonyl-Ala-Ala-Lys-4-methylcoumarin 7-amide; 3.11 mM for N-tert-butyloxycarbonyl-Ala-Lys-4-methylcoumarin 7-amide; 35.7 mM for N-tosyl-L-Arg methyl ester; 41 mM for N-tert-butyloxycarbonyl-Lys-4-methylcoumarin 7-amide
kcat: 0.103 s-1 for Trypsinogen; 0.14 s-1 for Lys-p-nitroanilide; 0.86 s-1 for benzoyl-Lys-p-nitroanilide; 1.54 s-1 for benzoyl-Lys-NH2; 3.02 s-1 for N-tert-butyloxycarbonyl-Lys-4-methylcoumarin 7-amide; 5.04 s-1 for N-tosyl-L-Arg methyl ester; 10.4 s-1 for N-benzoyl-L-Orn methyl ester; 32.9 s-1 for N-tert-butyloxycarbonyl-Ala-Lys-4-methylcoumarin 7-amide; 49 s-1 for N-tert-butyloxycarbonyl-Ala-Ala-Lys-4-methylcoumarin 7-amide; 225 s-1 for benzoyl-Lys methyl ester; 570 s-1 for N-tosyl-L-Lys methyl ester
Post-translational modification: proteolytic modification (the cloned gene of prepro-API is expressed in E. coli, pro-API is secreted into the periplasm and activated autocatalytically)
pH optimum: 7.8-8.2; 8.5-10.7 (caseinolytic activity); 9-9.5
pH stability: 4-10 (stable)
Thermal stability: 40 °C (stable)
Storage: -20°C, 0.001-0.1 M Tris-HCl buffer, pH 6.0-10.9, at enzyme concentration higher than 0.1 mg/ml
Organic solvents: 2-propanol (20%, 37°C, enzyme retains most of its activity); Ethanol (20%, 37°C, enzyme retains most of its activity); Methanol (20%, 37°C, enzyme retains most of its activity); SDS (0.1% w/v, in 40 mM Tris-HCl, pH 8, 20 min, 30°C, stable); urea (4 M, stable)
Cloning: the cloned gene of prepro-API is expressed in Escherichia coli, pro-API is secreted into the periplasm and activated autocatalytically

Shiraki, K.; Norioka, S.; Li, S.; Yokota, K.; Sakiyama, F. Electrostatic role of aromatic ring stacking in the pH-sensitive modulation of a chymotrypsin-type serine protease,Achromobacter protease I (2002), Eur. J. Biochem., 269, 4152-4158.
Organisms: Achromobacter lyticus
Substrates and products: tert-butyloxycarbonyl-Val-Leu-Lys-7-amido-4-methylcoumarin + H2O -> tert-butyloxycarbonyl-Val-Leu-Lys + 7-amino-4-methylcoumarin
Variants: H210/W169F (the ratio of turnover number to Km-value for tert-butyloxycarbonyl-Val-Leu-Lys-7-amido-4-methylcoumarin as substrate is 8.6% of the wild-type ratio); H210A (the ratio of turnover number to Km-value for tert-butyloxycarbonyl-Val-Leu-Lys-7-amido-4-methylcoumarin as substrate is 80% of the wild-type ratio); H210A/W169A (the ratio of turnover number to Km-value for tert-butyloxycarbonyl-Val-Leu-Lys-7-amido-4-methylcoumarin as substrate is 0.25% of the wild-type ratio); H210K (the ratio of turnover number to Km-value for tert-butyloxycarbonyl-Val-Leu-Lys-7-amido-4-methylcoumarin as substrate is 0.02% of the wild-type ratio); H210S (the ratio of turnover number to Km-value for tert-butyloxycarbonyl-Val-Leu-Lys-7-amido-4-methylcoumarin as substrate is 1.7fold higher than the wild-type ratio); W169A (the ratio of turnover number to Km-value for tert-butyloxycarbonyl-Val-Leu-Lys-7-amido-4-methylcoumarin as substrate 0.5% of the wild-type ratio); W169F (the ratio of turnover number to Km-value for tert-butyloxycarbonyl-Val-Leu-Lys-7-amido-4-methylcoumarin as substrate is 43% of the wild-type ratio); W169H (the ratio of turnover number to Km-value for tert-butyloxycarbonyl-Val-Leu-Lys-7-amido-4-methylcoumarin as substrate is 9% of the wild-type ratio); W169L (the ratio of turnover number to Km-value for tert-butyloxycarbonyl-Val-Leu-Lys-7-amido-4-methylcoumarin as substrate is 25% of the wild-type ratio); W169V (the ratio of turnover number to Km-value for tert-butyloxycarbonyl-Val-Leu-Lys-7-amido-4-methylcoumarin as substrate is 6% of the wild-type ratio); W169Y (the ratio of turnover number to Km-value for tert-butyloxycarbonyl-Val-Leu-Lys-7-amido-4-methylcoumarin as substrate is 43% of the wild-type ratio)
pH optimum: 8-9 (mutant enzyme H210S, hydrolysis of tert-butyloxycarbonyl-Val-Leu-Lys-7-amido-4-methylcoumarin); 9-10 (mutant enzyme W169V, hydrolysis of tert-butyloxycarbonyl-Val-Leu-Lys-7-amido-4-methylcoumarin); 9.5 (wild-type enzyme, hydrolysis of tert-butyloxycarbonyl-Val-Leu-Lys-7-amido-4-methylcoumarin)
pH range: 8-10 (pH 8.0: about 40% of maximal activity, pH 10.0: about 95% of maximal activity, wild-type enzyme, hydrolysis of tert-butyloxycarbonyl-Val-Leu-Lys-7-amido-4-methylcoumarin)
Names used: Achromobacter protease I; API

Chohnan, S.; Nonaka, J.; Teramoto, K.; Taniguchi, K.; Kameda, Y.; Tamura, H.; Kurusu, Y.; Norioka, S.; Masaki, T.; Sakiyama, F. Lysobacter strain with high lysyl endopeptidase production (2002), FEMS Microbiol. Lett., 213, 13-20.
Organisms: Lysobacter sp., Lysobacter sp. IB-9374
Protein: lepA (Q9AQR5) [Lysobacter sp., Lysobacter sp. IB-9374]
Substrates and products: acetyl-Lys-p-nitroaniline + H2O -> acetyl-Lys + p-nitroaniline [Lysobacter sp.]; amyloid beta-protein + H2O -> ? (only the Lys-X bond is hydrolyzed) [Lysobacter sp., Lysobacter sp. IB-9374]; benzoyl-Lys methyl ester + H2O -> benzoyl-Lys + methanol [Lysobacter sp., Lysobacter sp. IB-9374]; benzoyl-Lys-p-nitroanilide + H2O -> benzoyl-Lys + p-nitroaniline [Lysobacter sp.]; benzoyl-Lys-p-nitroaniline + H2O -> benzoyl-Lys + p-nitroaniline [Lysobacter sp.]; benzoyl-Orn methyl ester + H2O -> benzoyl-Orn + methanol [Lysobacter sp.]; Glucagon + H2O -> ? (only the Lys-X bond is hydrolyzed) [Lysobacter sp., Lysobacter sp. IB-9374]; no activity with benzoyl-Arg-p-nitroanilide, Arg-p-nitroanilide, succinyl-Ala-p-nitroanilide, tert-butyloxycarbonyl-His-p-nitroanilide, acetyl-Phe-p-nitroanilide, benzoyl-Tyr-p-nitroanilide and acetyl-Leu-p-nitroanilide [Lysobacter sp., Lysobacter sp. IB-9374]; oxidized insulin B chain + H2O -> ? (only the Lys-X bond is hydrolyzed) [Lysobacter sp., Lysobacter sp. IB-9374]; tosyl-Lys methyl ester + H2O -> tosyl-Lys + methanol [Lysobacter sp.]
Inhibitors (-): Ba2+ (1 mM, 24% inhibition of amidolytic activity) [Lysobacter sp.]; diisopropyl fluorophosphate (10 mM, almost complete inhibition of amidolytic activity) [Lysobacter sp.]; Nalpha-p-tosyl-L-Lys-chloromethylketone (0.1 mM, almost complete inhibition of amidolytic activity) [Lysobacter sp.]; phenylmethanesulfonyl fluoride (2 mM, almost complete inhibition of amidolytic activity) [Lysobacter sp.]; Zn2+ (1 mM, 34% inhibition of amidolytic activity) [Lysobacter sp.]
Specific activity: 5.6 µmol/min/mg [Lysobacter sp.]
Localisation: extracellular [Lysobacter sp.]
Source tissue: culture medium [Lysobacter sp.]
Post-translational modification: proteolytic modification (the total precursor protein is 671 amino acids of which only 268 amino acids are in the finally processed exoenzyme) [Lysobacter sp.]
Subunits: monomer (1 * 31000, SDS-PAGE) [Lysobacter sp.]
Molecular weight: 27000 Da (gel filtration) [Lysobacter sp.]; 27850 Da (ion-spray mass spectrometry) [Lysobacter sp.]; 31000 Da (1 * 31000, SDS-PAGE) [Lysobacter sp.]
pH optimum: 8-8.5 (esterolytic activity) [Lysobacter sp.]; 8.5-10.5 (caseinolytic activity) [Lysobacter sp.]; 9-9.6 (amidolytic activity) [Lysobacter sp.]
Temperature optimum: 50 °C (hydrolysis of benzoyl-Lys-p-nitroanilide) [Lysobacter sp.]
pI: 6.8 (isoelectric focusing) [Lysobacter sp.]
Thermal stability: 45 °C (pH 8.0, 30°C, stable) [Lysobacter sp.]
Names used: LEP [Lysobacter sp.]

Shiraki, K.; Norioka, S.; Li, S.; Sakiyama, F. Contribution of an imidazole-indole stack to high catalytic potency of a lysine-specific serine protease, Achromobacter protease I (2002), J. Biochem., 131, 213-218.
Organisms: Achromobacter lyticus
Substrates and products: tert-butyloxycarbonyl-Ala-Ala-Lys-7-amido-4-methylcoumarin + H2O -> tert-butyloxycarbonyl-Ala-Ala-Lys + 7-amino-4-methylcoumarin; tert-butyloxycarbonyl-Ala-Lys-7-amido-4-methylcoumarin + H2O -> tert-butyloxycarbonyl-Ala-Lys + 7-amino-4-methylcoumarin; tert-butyloxycarbonyl-Lys-7-amido-4-methylcoumarin + H2O -> tert-butyloxycarbonyl-Lys + 7-amino-4-methylcoumarin; tert-butyloxycarbonyl-Val-Leu-Lys-7-amido-4-methylcoumarin + H2O -> tert-butyloxycarbonyl-Val-Leu-Lys + 7-amino-4-methylcoumarin
KM: 0.0007 mM for tert-butyloxycarbonyl-Val-Leu-Lys-7-amido-4-methylcoumarin (pH 9.0, 37°C, mutant enzyme H210S); 0.0013 mM for tert-butyloxycarbonyl-Val-Leu-Lys-7-amido-4-methylcoumarin (pH 9.0, 37°C, mutant enzyme H210A); 0.0021 mM for tert-butyloxycarbonyl-Val-Leu-Lys-7-amido-4-methylcoumarin (pH 9.0, 37°C, wild-type enzyme); 0.0028 mM for tert-butyloxycarbonyl-Ala-Ala-Lys-7-amido-4-methylcoumarin (pH 9.0, 37°C, wild-type enzyme); 0.0034 mM for tert-butyloxycarbonyl-Val-Leu-Lys-7-amido-4-methylcoumarin (pH 9.0, 37°C, mutant enzyme W169L); 0.0036 mM for tert-butyloxycarbonyl-Val-Leu-Lys-7-amido-4-methylcoumarin (pH 9.0, 37°C, mutant enzyme W169F); 0.0037 mM for tert-butyloxycarbonyl-Ala-Lys-7-amido-4-methylcoumarin (pH 9.0, 37°C, wild-type enzyme); 0.004 mM for tert-butyloxycarbonyl-Ala-Ala-Lys-7-amido-4-methylcoumarin (pH 9.0, 37°C, mutant enzyme W169F); 0.0043 mM for tert-butyloxycarbonyl-Val-Leu-Lys-7-amido-4-methylcoumarin (pH 9.0, 37°C, mutant enzyme W169Y); 0.0046 mM for tert-butyloxycarbonyl-Ala-Ala-Lys-7-amido-4-methylcoumarin (pH 9.0, 37°C, mutant enzyme W169L); 0.0058 mM for tert-butyloxycarbonyl-Ala-Lys-7-amido-4-methylcoumarin (pH 9.0, 37°C, mutant enzyme W169F); 0.006 mM for tert-butyloxycarbonyl-Ala-Ala-Lys-7-amido-4-methylcoumarin (pH 9.0, 37°C, mutant enzyme H210S); 0.0061 mM for tert-butyloxycarbonyl-Ala-Ala-Lys-7-amido-4-methylcoumarin (pH 9.0, 37°C, mutant enzyme H210A); 0.0063 mM for tert-butyloxycarbonyl-Ala-Ala-Lys-7-amido-4-methylcoumarin (pH 9.0, 37°C, mutant enzyme W169Y); 0.0072 mM for tert-butyloxycarbonyl-Ala-Lys-7-amido-4-methylcoumarin (pH 9.0, 37°C, mutant enzyme W169Y); 0.0073 mM for tert-butyloxycarbonyl-Val-Leu-Lys-7-amido-4-methylcoumarin (pH 9.0, 37°C, mutant enzyme H210A); 0.0099 mM for tert-butyloxycarbonyl-Ala-Lys-7-amido-4-methylcoumarin (pH 9.0, 37°C, mutant enzyme W169L); 0.01 mM for tert-butyloxycarbonyl-Ala-Ala-Lys-7-amido-4-methylcoumarin (pH 9.0, 37°C, mutant enzyme H210A); 0.01 mM for tert-butyloxycarbonyl-Val-Leu-Lys-7-amido-4-methylcoumarin (pH 9.0, 37°C, mutant enzyme W169V); 0.012 mM for tert-butyloxycarbonyl-Ala-Ala-Lys-7-amido-4-methylcoumarin (pH 9.0, 37°C, mutant enzyme W169V); 0.017 mM for tert-butyloxycarbonyl-Val-Leu-Lys-7-amido-4-methylcoumarin (pH 9.0, 37°C, mutant enzyme W169H); 0.02 mM for tert-butyloxycarbonyl-Val-Leu-Lys-7-amido-4-methylcoumarin (pH 9.0, 37°C, mutant enzyme W169A); 0.023 mM for tert-butyloxycarbonyl-Ala-Ala-Lys-7-amido-4-methylcoumarin (pH 9.0, 37°C, mutant enzyme W169A); 0.024 mM for tert-butyloxycarbonyl-Ala-Ala-Lys-7-amido-4-methylcoumarin (pH 9.0, 37°C, mutant enzyme W169H); 0.029 mM for tert-butyloxycarbonyl-Lys-7-amido-4-methylcoumarin (pH 9.0, 37°C, mutant enzyme W169F); 0.032 mM for tert-butyloxycarbonyl-Val-Leu-Lys-7-amido-4-methylcoumarin (pH 9.0, 37°C, mutant enzyme W169G); 0.034 mM for tert-butyloxycarbonyl-Ala-Lys-7-amido-4-methylcoumarin (pH 9.0, 37°C, mutant enzyme W169A); 0.034 mM for tert-butyloxycarbonyl-Ala-Lys-7-amido-4-methylcoumarin (pH 9.0, 37°C, mutant enzyme W169H); 0.037 mM for tert-butyloxycarbonyl-Lys-7-amido-4-methylcoumarin (pH 9.0, 37°C, mutant enzyme W169Y); 0.038 mM for tert-butyloxycarbonyl-Lys-7-amido-4-methylcoumarin (pH 9.0, 37°C, wild-type enzyme); 0.042 mM for tert-butyloxycarbonyl-Ala-Lys-7-amido-4-methylcoumarin (pH 9.0, 37°C, mutant enzyme W169V); 0.046 mM for tert-butyloxycarbonyl-Lys-7-amido-4-methylcoumarin (pH 9.0, 37°C, mutant enzyme W169L); 0.066 mM for tert-butyloxycarbonyl-Lys-7-amido-4-methylcoumarin (pH 9.0, 37°C, mutant enzyme W169A); 0.074 mM for tert-butyloxycarbonyl-Lys-7-amido-4-methylcoumarin (pH 9.0, 37°C, mutant enzyme W169H); 0.081 mM for tert-butyloxycarbonyl-Lys-7-amido-4-methylcoumarin (pH 9.0, 37°C, mutant enzyme W169V)
kcat: 0.4 s-1 for tert-butyloxycarbonyl-Lys-7-amido-4-methylcoumarin (pH 9.0, 37°C, mutant enzyme W169A); 0.8 s-1 for tert-butyloxycarbonyl-Val-Leu-Lys-7-amido-4-methylcoumarin (pH 9.0, 37°C, mutant enzyme W169G); 1.1 s-1 for tert-butyloxycarbonyl-Ala-Lys-7-amido-4-methylcoumarin (pH 9.0, 37°C, mutant enzyme W169A); 2-8 s-1 for tert-butyloxycarbonyl-Val-Leu-Lys-7-amido-4-methylcoumarin (pH 9.0, 37°C, mutant enzyme W169V); 2.3 s-1 for tert-butyloxycarbonyl-Lys-7-amido-4-methylcoumarin (pH 9.0, 37°C, mutant enzyme W169V); 2.6 s-1 for tert-butyloxycarbonyl-Ala-Ala-Lys-7-amido-4-methylcoumarin (pH 9.0, 37°C, mutant enzyme W169A); 2.7 s-1 for tert-butyloxycarbonyl-Lys-7-amido-4-methylcoumarin (pH 9.0, 37°C, mutant enzyme W169H); 3-6 s-1 for tert-butyloxycarbonyl-Val-Leu-Lys-7-amido-4-methylcoumarin (pH 9.0, 37°C, mutant enzyme W169L); 4.5 s-1 for tert-butyloxycarbonyl-Lys-7-amido-4-methylcoumarin (pH 9.0, 37°C, mutant enzyme W169L); 4.6 s-1 for tert-butyloxycarbonyl-Val-Leu-Lys-7-amido-4-methylcoumarin (pH 9.0, 37°C, mutant enzyme W169A); 5.2 s-1 for tert-butyloxycarbonyl-Lys-7-amido-4-methylcoumarin (pH 9.0, 37°C, mutant enzyme W169Y); 6 s-1 for tert-butyloxycarbonyl-Lys-7-amido-4-methylcoumarin (pH 9.0, 37°C, mutant enzyme W169F); 7 s-1 for tert-butyloxycarbonyl-Ala-Lys-7-amido-4-methylcoumarin (pH 9.0, 37°C, mutant enzyme W169V); 8.4 s-1 for tert-butyloxycarbonyl-Lys-7-amido-4-methylcoumarin (pH 9.0, 37°C, wild-type enzyme); 11 s-1 for tert-butyloxycarbonyl-Ala-Lys-7-amido-4-methylcoumarin (pH 9.0, 37°C, mutant enzyme W169H); 15 s-1 for tert-butyloxycarbonyl-Ala-Ala-Lys-7-amido-4-methylcoumarin (pH 9.0, 37°C, mutant enzyme H210A); 18 s-1 for tert-butyloxycarbonyl-Ala-Ala-Lys-7-amido-4-methylcoumarin (pH 9.0, 37°C, mutant enzyme H210S); 20 s-1 for tert-butyloxycarbonyl-Ala-Ala-Lys-7-amido-4-methylcoumarin (pH 9.0, 37°C, mutant enzyme W169V); 22 s-1 for tert-butyloxycarbonyl-Ala-Lys-7-amido-4-methylcoumarin (pH 9.0, 37°C, mutant enzyme W169Y); 23 s-1 for tert-butyloxycarbonyl-Ala-Ala-Lys-7-amido-4-methylcoumarin (pH 9.0, 37°C, mutant enzyme W169H); 24 s-1 for tert-butyloxycarbonyl-Ala-Lys-7-amido-4-methylcoumarin (pH 9.0, 37°C, mutant enzyme W169F); 31 s-1 for tert-butyloxycarbonyl-Ala-Lys-7-amido-4-methylcoumarin (pH 9.0, 37°C, mutant enzyme W169L); 37 s-1 for tert-butyloxycarbonyl-Ala-Ala-Lys-7-amido-4-methylcoumarin (pH 9.0, 37°C, mutant enzyme W169L); 40 s-1 for tert-butyloxycarbonyl-Ala-Ala-Lys-7-amido-4-methylcoumarin (pH 9.0, 37°C, mutant enzyme W169Y); 45 s-1 for tert-butyloxycarbonyl-Val-Leu-Lys-7-amido-4-methylcoumarin (pH 9.0, 37°C, mutant enzyme H210A); 46 s-1 for tert-butyloxycarbonyl-Ala-Lys-7-amido-4-methylcoumarin (pH 9.0, 37°C, wild-type enzyme); 48 s-1 for tert-butyloxycarbonyl-Ala-Ala-Lys-7-amido-4-methylcoumarin (pH 9.0, 37°C, mutant enzyme W169F); 51 s-1 for tert-butyloxycarbonyl-Ala-Ala-Lys-7-amido-4-methylcoumarin (pH 9.0, 37°C, mutant enzyme H210A); 52 s-1 for tert-butyloxycarbonyl-Val-Leu-Lys-7-amido-4-methylcoumarin (pH 9.0, 37°C, mutant enzyme H210S); 67 s-1 for tert-butyloxycarbonyl-Val-Leu-Lys-7-amido-4-methylcoumarin (pH 9.0, 37°C, mutant enzyme W169H); 71 s-1 for tert-butyloxycarbonyl-Val-Leu-Lys-7-amido-4-methylcoumarin (pH 9.0, 37°C, mutant enzyme W169F); 83 s-1 for tert-butyloxycarbonyl-Val-Leu-Lys-7-amido-4-methylcoumarin (pH 9.0, 37°C, mutant enzyme W169Y); 93 s-1 for tert-butyloxycarbonyl-Val-Leu-Lys-7-amido-4-methylcoumarin (pH 9.0, 37°C, wild-type enzyme); 96 s-1 for tert-butyloxycarbonyl-Val-Leu-Lys-7-amido-4-methylcoumarin (pH 9.0, 37°C, mutant enzyme H210A); 98 s-1 for tert-butyloxycarbonyl-Ala-Ala-Lys-7-amido-4-methylcoumarin (pH 9.0, 37°C, wild-type enzyme)
Variants: H210A (the ratio of turnover number to Km-value for tert-butyloxycarbonyl-Ala-Ala-Lys-7-amido-4-methylcoumarin is 7.1% of the wild-type value, the ratio of turnover number to Km-value for tert-butyloxycarbonyl-Val-Leu-Lys-7-amido-4-methylcoumarin is identical to the wild-type value); H210F (the ratio of turnover number to Km-value for tert-butyloxycarbonyl-Ala-Ala-Lys-7-amido-4-methylcoumarin is 14% of the wild-type value, the ratio of turnover number to Km-value for tert-butyloxycarbonyl-Val-Leu-Lys-7-amido-4-methylcoumarin is 29.5% of the wild-type value); H210S (the ratio of turnover number to Km-value for tert-butyloxycarbonyl-Ala-Ala-Lys-7-amido-4-methylcoumarin is 8.6% of the wild-type value, the ratio of turnover number to Km-value for tert-butyloxycarbonyl-Val-Leu-Lys-7-amido-4-methylcoumarin is 1.7fold higher than the wild-type value); W169A (the ratio of turnover number to Km-value for tert-butyloxycarbonyl-Val-Leu-Lys-7-amido-4-methylcoumarin is 0.5% of the wild-type value); W169F (the ratio of turnover number to Km-value for tert-butyloxycarbonyl-Val-Leu-Lys-7-amido-4-methylcoumarin is 45% of the wild-type value); W169G (the ratio of turnover number to Km-value for tert-butyloxycarbonyl-Val-Leu-Lys-7-amido-4-methylcoumarin is 0.06% of the wild-type value); W169H (the ratio of turnover number to Km-value for tert-butyloxycarbonyl-Val-Leu-Lys-7-amido-4-methylcoumarin is 9% of the wild-type value); W169L (the ratio of turnover number to Km-value for tert-butyloxycarbonyl-Val-Leu-Lys-7-amido-4-methylcoumarin is 25% of the wild-type value); W169V (the ratio of turnover number to Km-value for tert-butyloxycarbonyl-Val-Leu-Lys-7-amido-4-methylcoumarin is 6% of the wild-type value); W169Y (the ratio of turnover number to Km-value for tert-butyloxycarbonyl-Val-Leu-Lys-7-amido-4-methylcoumarin is 43% of the wild-type value)